# CTP
KEGG compound C00063
Also called: Cytidine 5'-triphosphate; Cytidine triphosphate

Properties:
* Formula: C9H16N3O14P3
* Exact mass: 482.9845
* Mol weight: 483.16

Reactions:
* CTP + RNA <=> Diphosphate + RNA (R00442, EC 2.7.7.48, 2.7.7.6)
* CTP + H2O <=> CMP + Diphosphate (R00515, EC 3.6.1.65, 3.6.1.9)
* CTP + H2O <=> CDP + Orthophosphate (R00569, EC 3.6.1.5)
* ATP + CDP <=> ADP + CTP (R00570, EC 2.7.4.6)
* ATP + UTP + Ammonia <=> ADP + Orthophosphate + CTP (R00571, EC 6.3.4.2)
* CTP + Pyruvate <=> CDP + Phosphoenolpyruvate (R00572, EC 2.7.1.40)
* ATP + UTP + L-Glutamine + H2O <=> ADP + Orthophosphate + CTP + L-Glutamate (R00573, EC 6.3.4.2)
* CTP <=> 3',5'-Cyclic CMP + Diphosphate (R00574, EC 4.6.1.6)
* CTP + D-Fructose 6-phosphate <=> CDP + D-Fructose 1,6-bisphosphate (R00767, EC 2.7.1.11)
* CTP + sn-Glycerol 3-phosphate <=> Diphosphate + CDP-glycerol (R00856, EC 2.7.7.39)
* CTP + D-Glucose 1-phosphate <=> Diphosphate + CDP-glucose (R00956, EC 2.7.7.33)
* CTP + Dolichol <=> CDP + Dolichyl phosphate (R01018, EC 2.7.1.108)
* CTP + N-Acetylneuraminate <=> Diphosphate + CMP-N-acetylneuraminate (R01117, EC 2.7.7.43)
* CTP + Phosphatidate <=> Diphosphate + CDP-diacylglycerol (R01799, EC 2.7.7.41)
* CTP + Choline phosphate <=> Diphosphate + CDP-choline (R01890, EC 2.7.7.15)
* dCTP + Thioredoxin disulfide + H2O <=> CTP + Thioredoxin (R02022, EC 1.17.4.2)
* CTP + Ethanolamine phosphate <=> Diphosphate + CDP-ethanolamine (R02038, EC 2.7.7.14)
* CTP + N-Trimethyl-2-aminoethylphosphonate <=> Diphosphate + CMP-N-trimethyl-2-aminoethylphosphonate (R02590, EC 2.7.7.15)
* CTP + N-Acylneuraminate <=> Diphosphate + CMP-N-acylneuraminate (R02599, EC 2.7.7.43)
* CTP + D-Ribitol 5-phosphate <=> Diphosphate + CDP-ribitol (R02921, EC 2.7.7.40)
* CTP + D-Tagatose 6-phosphate <=> CDP + D-Tagatose 1,6-bisphosphate (R03237, EC 2.7.1.11)
* CTP + 3-Deoxy-D-manno-octulosonate <=> Diphosphate + CMP-3-deoxy-D-manno-octulosonate (R03351, EC 2.7.7.38)
* CTP + N-Methylethanolamine phosphate <=> Diphosphate + CDP-N-methylethanolamine (R03375, EC 2.7.7.57)
* CTP + N-Glycoloyl-neuraminate <=> Diphosphate + CMP-N-glycoloylneuraminate (R04215, EC 2.7.7.43)
* CTP + D-4'-Phosphopantothenate + L-Cysteine <=> CMP + Diphosphate + (R)-4'-Phosphopantothenoyl-L-cysteine (R04231, EC 6.3.2.5)
* CTP + 2-Aminoethylphosphonate <=> Diphosphate + CMP-2-aminoethylphosphonate (R04247, EC 2.7.7.107, 2.7.7.14)
* 2-C-Methyl-D-erythritol 4-phosphate + CTP <=> 4-(Cytidine 5'-diphospho)-2-C-methyl-D-erythritol + Diphosphate (R05633, EC 2.7.7.60)
* CTP + Riboflavin <=> CDP + FMN (R08574, EC 2.7.1.161)
* Phosphonoformate + CTP <=> Phosphonoformyl-CMP + Diphosphate (R08867, EC 2.7.7.93)
* CTP + 2,3-Bis-(O-geranylgeranyl)-sn-glycerol 1-phosphate <=> Diphosphate + CDP-2,3-bis-(O-geranylgeranyl)-sn-glycerol (R08966, EC 2.7.7.67)
* tRNA precursor + 2 CTP + ATP <=> tRNA with a 3' CCA end + 3 Diphosphate (R09382, EC 2.7.7.72)
* tRNA precursor + CTP <=> tRNA with a 3' cytidine + Diphosphate (R09383, EC 2.7.7.72)
* tRNA with a 3' cytidine + CTP <=> tRNA with a 3' CC end + Diphosphate (R09384, EC 2.7.7.72)
* CTP + 1D-myo-Inositol 3-phosphate <=> Diphosphate + CDP-1L-myo-inositol (R09669, EC 2.7.7.74)
* Pseudaminic acid + CTP <=> CMP-pseudaminic acid + Diphosphate (R09843, EC 2.7.7.81)
* (2E,6E)-Farnesol + CTP <=> trans,trans-Farnesyl phosphate + CDP (R09849, EC 2.7.1.216)
* trans,trans-Farnesyl phosphate + CTP <=> trans,trans-Farnesyl diphosphate + CDP (R09850, EC 2.7.4.32)
* CTP + 1,2-Diacyl-sn-glycerol <=> CDP + Phosphatidate (R09944, EC 2.7.1.174)
* CTP + N,N'-Diacetyllegionaminate <=> CMP-N,N'-diacetyllegionaminate + Diphosphate (R10182, EC 2.7.7.82)
* CTP + Phytol <=> CDP + Phytyl phosphate (R10659, EC 2.7.1.182)
* CTP + 8-Amino-3,8-dideoxy-D-manno-octulosonate <=> Diphosphate + CMP-8-amino-3,8-dideoxy-beta-D-manno-octulosonate (R11396, EC 2.7.7.90)
* CTP + 3-Deoxy-D-glycero-D-galacto-non-2-ulopyranosonate <=> Diphosphate + CMP-3-deoxy-D-glycero-D-galacto-non-2-ulopyranosonate (R11441, EC 2.7.7.92)
* Molybdoenzyme molybdenum cofactor + CTP <=> Cytidylyl molybdenum cofactor + Diphosphate (R11582, EC 2.7.7.76)
* CTP + Formate <=> dCTP + CO2 + H2O (R11636, EC 1.1.98.6)
* CTP + N5-Phospho-L-glutamine <=> Diphosphate + N5-(Cytidine 5'-diphosphoramidyl)-L-glutamine (R12247, EC 2.7.7.103)
* 2-Hydroxyethylphosphonate + CTP <=> Cytidine 5'-{[hydroxy(2-hydroxyethyl)phosphonoyl]phosphate} + Diphosphate (R12498, EC 2.7.7.104)
* 5-N-Acetyl-7-N-(D-alanyl)-legionaminic acid + CTP <=> CMP-5-N-acetyl-7-N-(D-alanyl)-legionaminic acid + Diphosphate (R12562, EC 2.7.7.-)
* CTP + 5,7-Diacetamido-3,5,7,9-tetradeoxy-L-glycero-D-galacto-non-2-ulosonic acid <=> CMP-5,7-diacetamido-3,5,7,9-tetradeoxy-L-glycero-D-galacto-non-2-ulosonic acid + Diphosphate (R12568, EC 2.7.7.-)

Pathways:
* Pyrimidine metabolism (map00240)
* Mannose type O-glycan biosynthesis (map00515)
* Metabolic pathways (map01100)
* Nucleotide metabolism (map01232)
* Biosynthesis of cofactors (map01240)

Modules:
* Pyrimidine ribonucleotide biosynthesis, UMP => UDP/UTP,CDP/CTP (M00052)
* O-glycan biosynthesis, mannose type (core M3) (M00872)

Networks:
* O-Glycan biosynthesis (nt06013)

Classification:
* Compounds with biological roles > Nucleic acids > Nucleotides > Ribonucleotides
* Compounds with biological roles > Vitamins and cofactors > Cofactors > Coenzymes
* Glycosides > N-glycosides

Cross-references:
* CAS: 65-47-4
* PubChem: 3363
* ChEBI: 17677
* KNApSAcK: C00019639
* PDB-CCD: CTP[PDBj]
* J-GLOBAL: J213.552C
